Glycine biosynthesis in Lawsonia intracellularis (strain PHE/MN1-00)

Class: Amino-acid biosynthesis

Sub-pathway: glycine from L-serine
Step 1 of 1: Serine hydroxymethyltransferase, gene glyA (LI0159), UniProt Q1MS11, EC 2.1.2.1
  (6R)-5,10-methylene-5,6,7,8-tetrahydrofolate + glycine + H2O = (6S)-5,6,7,8-tetrahydrofolate + L-serine [RHEA:15481]
  Cofactors: pyridoxal 5'-phosphate
  Location: Cytoplasm
  Function: Catalyzes the reversible interconversion of serine and glycine with tetrahydrofolate (THF) serving as the one-carbon carrier. This reaction serves as the major source of one-carbon groups required for the biosynthesis of purines, thymidylate, methionine, and other important biomolecules. Also exhibits THF-independent aldolase activity toward beta-hydroxyamino acids, producing glycine and aldehydes, via a retro-aldol mechanism.
  Evidence for the pathway: by sequence model
